One subsystem of  (BioModels MODEL2408040001), a genome-scale metabolic model of an unnamed organism: 11 reactions and 6 genes.

reaction | equation | compartment | EC | gene rule | PMID
tetrapeptide L,D-carboxypeptidase | H2O + L-alanine-D-glutamate-meso-2,6-diaminoheptanedioate-D-alanine -> D-Alanine + L-alanine-D-glutamate-meso-2,6-diaminoheptanedioate | cytoplasm | - | SCO6489 | -
L-alanyl-gamma-D-glutamyl-meso-diaminopimelate hydrolase | H2O + L-alanine-D-glutamate-meso-2,6-diaminoheptanedioate -> meso-2,6-Diaminoheptanedioate + L-alanine-D-glutamate | cytoplasm | - | SCO1948 | -
N-acetylglucosamine kinase | ATP + N-Acetyl-D-glucosamine -> H+ + N-Acetyl-D-glucosamine 6-phosphate + ADP | cytoplasm | 2.7.1.59 | SCO4285 | -
N-Acetyl-D-glucosamine(anhydrous)N-Acetylmuramyl-tetrapeptide L,D-carboxypeptidase | H2O + N-Acetyl-D-glucosamine(anhydrous)N-Acetylmuramyl-tetrapeptide -> D-Alanine + N-Acetyl-D-glucosamine(anhydrous)N-Acetylmuramyl-tripeptide | cytoplasm | - | SCO6489 | -
anhydrous-N-Acetylmuramyl-tetrapeptide L,D-carboxypeptidase | H2O + 1,6-anhydrous-N-Acetylmuramyl-tetrapeptide -> D-Alanine + 1,6-anhydrous-N-Acetylmuramyl-tripeptide | cytoplasm | - | SCO6489 | -
1,6-anhydrous-N-Acetylmuramate kinase | H2O + ATP + 1,6-anhydrous-N-Acetylmuramate -> H+ + N-acetylmuramate 6-phosphate + ADP | cytoplasm | - | SCO7595 | -
murein D,D-endopeptidase (murein4px4p) | H2O + two disacharide linked murein units, tetrapeptide corsslinked tetrapeptide (A2pm->D-ala) (middle of chain) -> two linked disacharide tetrapeptide murein units (uncrosslinked, middle of chain) | cytoplasm | - | SCO6131 or SCO4439 | -
murein D,D-endopeptidase (murein3px4p) | H2O + two disacharide linked murein units, tripeptide crosslinked tetrapeptide (A2pm->D-ala) (middle of chain) -> two linked disacharide tetrapeptide and tripeptide murein units (uncrosslinked, middle of chain) | cytoplasm | - | SCO6131 or SCO4439 | -
murein D,D-endopeptidase (murein5px4p) | H2O + two disacharide linked murein units, pentapeptide crosslinked tetrapeptide (A2pm->D-ala) (middle of chain) -> two linked disacharide pentapeptide and tetrapeptide murein units (uncrosslinked, middle of chain) | cytoplasm | - | SCO6131 or SCO4439 | -
murein D,D-endopeptidase (murein4px4px4p) | H2O + three disacharide linked murein units (tetrapeptide crosslinked tetrapeptide (A2pm->D-ala) & tetrapeptide corsslinked tetrapeptide (A2pm->D-ala)) (middle of chain) -> three disacharide linked murein units (tetrapeptide crosslinked tetrapeptide (A2pm->D-ala), one uncrosslinked tetrapaptide) (middle of chain) | cytoplasm | - | SCO6131 or SCO4439 | -
UDP-N-acetylmuramoyl-L-alanyl-D-gamma-glutamyl-meso-2,6-diaminopimelate-D-alanine L,D-carboxypeptidase | H2O + UDP-N-acetylmuramoyl-L-alanyl-D-gamma-glutamyl-meso-2,6-diaminopimelate-D-alanine -> D-Alanine + UDP-N-acetylmuramoyl-L-alanyl-D-gamma-glutamyl-meso-2,6-diaminopimelate | cytoplasm | - | SCO6489 | -

Subsystem: Murein Recycling